5'-deoxyinosine + phosphate = 5-deoxy-alpha-D-ribose 1-phosphate + hypoxanthine
Rhea reaction RHEA:43376

Left side:
- 5'-deoxyinosine: CHEBI:82775; formula C10H12N4O4, charge 0; SMILES C[C@H]1O[C@@H](n2cnc3c(O)ncnc32)[C@H](O)[C@@H]1O
- phosphate [hydrogenphosphate]: CHEBI:43474; formula HO4P, charge -2; SMILES O=P([O-])([O-])O
Right side:
- 5-deoxy-alpha-D-ribose 1-phosphate [5-deoxy-α-D-ribose 1-phosphate(2−)]: CHEBI:58749; formula C5H9O7P, charge -2; SMILES C[C@H]1O[C@H](OP(=O)([O-])[O-])[C@H](O)[C@@H]1O
- hypoxanthine: CHEBI:17368; formula C5H4N4O, charge 0; SMILES O=c1[nH]cnc2nc[nH]c12
Reaction SMILES (left to right): C[C@H]1O[C@@H](N2C=NC3=C(O)N=CN=C32)[C@H](O)[C@@H]1O.O=P([O-])([O-])O>>C[C@H]1O[C@H](OP(=O)([O-])[O-])[C@H](O)[C@@H]1O.O=C1NC=NC2=C1N/C=N\2
Status: approved, chemically balanced.

Literature: PMID:24375099
